PKIG (protein kinase (cAMP-dependent, catalytic) inhibitor gamma)
Signalling relations curated in SPIKE. Organism: Homo sapiens.

Interacts with: RPA3 (Y2H) [PMID 17145710, 17353931]; RAB25 (Y2H) [PMID 17145710, 17353931]; PRKACA (Y2H) [PMID 17145710, 17353931]; KPTN (Y2H) [PMID 17145710, 17353931]